Organism: Blochmanniella floridana

Member: Glycerol-3-phosphate dehydrogenase [NAD(P)+], gene gpsA (Bfl604), UniProt Q7VRK7, EC 1.1.1.94
  dihydroxyacetone phosphate + NADH + H(+) => sn-glycerol 3-phosphate + NAD(+) [RHEA:11092]
  dihydroxyacetone phosphate + NADPH + H(+) => sn-glycerol 3-phosphate + NADP(+) [RHEA:11096]
  Location: Cytoplasm
  Evidence for the pathway: by sequence model

Pathway: glycerophospholipid metabolism (membrane lipid metabolism) in Blochmanniella floridana.
